A KEGG ortholog group

Pathways:
  MAPK signaling pathway - plant (map04016)

The ortholog described above: protein EPIDERMAL PATTERNING FACTOR 1/2
KEGG ortholog K20729
Symbol: EPF1_2

Genes in model organisms:
  Arabidopsis thaliana (thale cress): EPF2, EPF1
  Oryza sativa japonica (Japanese rice): 107275690, 9271431

References:
  Hara K et al. The secretory peptide gene EPF1 enforces the stomatal one-cell-spacing rule. Genes Dev 21:1720-5 (2007) doi:10.1101/gad.1550707
  Hara K et al. Epidermal cell density is autoregulated via a secretory peptide, EPIDERMAL PATTERNING FACTOR 2 in Arabidopsis leaves. Plant Cell Physiol 50:1019-31 (2009) doi:10.1093/pcp/pcp068
